Organism: Arabidopsis thaliana
Source: ATRM (Arabidopsis Transcriptional Regulatory Map)

Activated targets (1):
- CCA1 (AT2G46830), circadian clock associated 1: PMID 21447790

Regulon: AT5G59570 regulon
Regulator gene: Homeodomain-like superfamily protein
